EC 2.3.1.203: UDP-N-acetylbacillosamine N-acetyltransferase

Reaction catalysed:
- UDP-N-acetylbacillosamine + acetyl-CoA = UDP-N,N'-diacetylbacillosamine + CoA + H(+)
Other names: UDP-4-amino-4,6-dideoxy-N-acetyl-alpha-D-glucosamine N-acetyltransferase
Comments:
- The product, UDP-N,N'-diacetylbacillosamine, is an intermediate in protein glycosylation pathways in several bacterial species, including N-linked glycosylation of certain L-asparagine residues in Campylobacter species and O-linked glycosylation of certain L-serine residues in Neisseria species.
Class: Transferases (EC 2.-.-.-) > Acyltransferases (EC 2.3.-.-) > Transferring groups other than amino-acyl groups (EC 2.3.1.-)
Rhea reactions: UDP-N-acetylbacillosamine + acetyl-CoA = UDP-N,N'-diacetylbacillosamine + CoA + H(+) (RHEA:34159)
Pathways recorded on its proteins:
- Protein modification; protein glycosylation (1)

Swiss-Prot proteins (2 in 2 organisms):
- Bacillus subtilis (strain 168): epsM (P71063)
- Campylobacter jejuni subsp. jejuni serotype O:2 (strain ATCC 700819 / NCTC 11168): pglD (Q0P9D1)
